Organism: Homo sapiens
Source: UniProt tissue, tissue

Members (6):
1. CUL1, DLG1, LRRC15, PTK2, RXRA, TBXAS1

Category: Lung fibroblasts